Candidate Homo sapiens genes, from OCR of the figure and alias matching: RHO, PBK, SMO, MTOR, GLI1, GLI2, CTNNB1

Caption: Non-canonical signaling pathway escapes Patched-1 (PTCH-1), Smoothened (SMO), and glioma-associated oncogene (GLI), which are activated via other signaling pathways such as guanosine triphosphate hydrolases (GTPase) or Rhodopsin (Rho), phosphoinositide 3-kinase mammalian target of rapamycin inhibitor (PI3K/mTOR), protein kinase (PKA), etc., to allow the target gene expressions. PKA phosphorylates the C-terminus of SMO at three sites (transcription factor mothers against decapentaplegic protein—SMAD). Phosphoinositide 3-kinase (PI3K) is activated via AKT (protein kinase B, PKB), mammalian target of rapamycin inhibitor (mTOR), etc. PI3K interacts with Rho A and Rac for the cytoskeleton, and the pleiotropic regular of extracellular virulence factor gene (PLCr) acts on sustained calcium 2+ (Ca 2+) flux. Thus, the pathway adjusts cytoskeleton, cell migration, angiogenesis, calcium oscillation, etc
Paper: Reappraisal of the Roles of the Sonic Hedgehog Signaling Pathway in Hepatocellular Carcinoma. Kuo-Shyang Jeng, et al. Cancers (Basel). 2024 May;16(9). PMC11083695, F2
Pathway figure: Reappraisal of the Roles of the Sonic Hedgehog Signaling Pathway in Hepatocellular Carcinoma
